Sensor protein zraS (zraS, b4003, UniProt P14377)

Organism: Escherichia coli K-12 MG1655
EC: 2.7.13.3
Location: Cell inner membrane; Multi-pass membrane protein
General function: Involved in ATP binding
Specific function: Member of the two-component regulatory system zraS/zraR. May function as a membrane-associated protein kinase that phosphorylates zraR in response to high concentrations of zinc or lead in the medium

Metabolites
Adenosine triphosphate; ADP

Gene Ontology
Component: cell part; membrane
Function: adenyl nucleotide binding; adenyl ribonucleotide binding; ATP binding; binding; catalytic activity; kinase activity; molecular transducer activity; nucleoside binding; protein histidine kinase activity; protein kinase activity; purine nucleoside binding; signal transducer activity; transferase activity; transferase activity, transferring phosphorus-containing groups; two-component sensor activity
Process: biological regulation; cellular metabolic process; metabolic process; peptidyl-histidine phosphorylation; phosphate metabolic process; phosphorus metabolic process; phosphorylation; protein amino acid phosphorylation; regulation of biological process; regulation of cellular process; signal transduction

References
PMID 8265357, PMID 9278503, PMID 15919996, PMID 16738553, PMID 11243806, PMID 2666400